MNXR206063: reaction in the MetaNetX namespace

Reaction: beta-D-mannose 6-phosphate (MNXM1103551) [side 1] + pyruvate (MNXM23) [side 1] = D-mannose (MNXM1364107) [side 2] + 2 H(+) (MNXM1) [side 1] + phosphoenolpyruvate (MNXM73) [side 1]
Mass and charge balanced. Transport between compartments.
Compounds:
- beta-D-mannose 6-phosphate (MNXM1103551; chebi:49728), C6H13O9P, charge 0, SMILES O=P(O)(O)OC[C@H]1O[C@@H](O)[C@@H](O)[C@@H](O)[C@@H]1O
- pyruvate (MNXM23; chebi:15361), C3H3O3, charge -1, SMILES CC(=O)C(=O)[O-]
- D-mannose (MNXM1364107; chebi:4208), C6H12O6, charge 0, SMILES OC[C@H]1OC(O)[C@@H](O)[C@@H](O)[C@@H]1O
- H(+) (MNXM1; mnx:PROTON), H, charge 1, SMILES [H+]
- phosphoenolpyruvate (MNXM73; chebi:58702), C3H2O6P, charge -3, SMILES C=C(OP(=O)([O-])[O-])C(=O)[O-]

The same reaction in each source database:
- VMH MANpts: Phosphoenolpyruvate [cytosol] + D-Mannose [extracellular] => Pyruvate [cytosol] + D-Mannose 6-phosphate [cytosol]
- VMH MANptspp: Phosphoenolpyruvate [cytosol] + D-Mannose [periplasm] => Pyruvate [cytosol] + D-Mannose 6-phosphate [cytosol]
